ASCL1 (Homo sapiens): relations recorded in Comparative Toxicogenomics Database
Pathway Commons computed the links between genes from records about chemicals. Many just mean that two genes share a chemical or a treatment in the cited papers.

ASCL1 controls expression of SCGB1A1 [PMID 20554700]; SYP [PMID 20554700].
ASCL1 has its expression controlled by BMP4 [PMID 34480604]; EGF [PMID 34480604]; ESR2 [PMID 20404318]; FGF1 [PMID 34480604]; FGF2 [PMID 34480604]; FGF9 [PMID 34480604]; HGF [PMID 34480604]; INHBA [PMID 34480604]; NOG [PMID 27188386]; PPARA [PMID 19710929]; WNT3A [PMID 34480604].
ASCL1 is affected by 1,8-cineole [PMID 36331666]; 17beta-estradiol [PMID 19619570, 20068009, 20404318, 31614463]; 2,3,7,8-tetrachlorodibenzodioxine [PMID 19619570, 19901195]; 2-methylcholine [PMID 21179406]; CHIR 99021 [PMID 34480604]; L-ascorbic acid [PMID 34480604]; L-ascorbic acid 2-phosphate [PMID 34480604]; N(alpha)-methyl-L-tryptophan [PMID 31054353]; Resveratrol [PMID 12002526, 21184191]; Silver [PMID 26551752]; XAV939 [PMID 34480604]; afimoxifene [PMID 16849584, 19901195]; all-trans-retinoic acid [PMID 21934132, 23724009, 34627992]; arotinoid acid [PMID 34480604]; atrazine [PMID 22378314, 25929836]; benzo[a]pyrene [PMID 27901495]; bosentan [PMID 29761207]; cortisol [PMID 34480604]; deguelin [PMID 33512557]; disodium selenite [PMID 18175754]; dorsomorphin [PMID 27188386]; ellagic acid [PMID 12002526]; methylmercury chloride [PMID 28001369]; panobinostat [PMID 27188386]; phenylmercury acetate [PMID 26272509, 27188386].
ASCL1 is affected by pirinixic acid [PMID 19710929]; poly(ethylene) [PMID 23203475]; propionic acid [PMID 31526819]; sarin [PMID 19522546]; thapsigargin [PMID 22378314]; trichostatin A [PMID 24935251, 26272509, 27188386]; valproic acid [PMID 15901671, 23179753, 25192806, 26272509, 27188386, 28001369 and 1 more]; vorinostat [PMID 26272509, 27188386].